Automatic matches of the figure's words to Mus musculus gene names (unchecked): Hmgcr, Rho, ras

Caption: The mevalonate (MA) pathway is a ubiquitous biochemical pathway present in all cells. It is essential for many diverse and basic cellular functions, and is necessary for cell survival. The downstream metabolites of MA include the sterol (e.g. squalene, cholesterol) and isoprenoid (IPP, FPP, GGPP) metabolites. The isoprenoids are essential for the function of the small GTPases Rho, Rab, and Ras families. The statins directly inhibit HMG-CoA reductase which depletes intracellular pools of MA and downstream metabolites important in cell cycle, survival, proliferation, regeneration, signaling, and homeostasis.
Paper: Innovations in asthma therapy: is there a role for inhaled statins?. Amir A. Zeki, et al. Expert Rev Respir Med. 2018 Jun;12(6):461-473. PMC6018057, F1
Pathway figure: The mevalonate pathway and statin mechanism
